transient receptor potential cation channel subfamily M member 6
KEGG ortholog K04981
Symbol: TRPM6, CHAK2
EC: 2.7.11.1

## Pathways
- Mineral absorption (map04978)

## Diseases
- Hypomagnesemia (H01210)

## Functional classification
- KEGG Orthology (KO) > Brite Hierarchies > Protein families: metabolism > Protein kinases
- KEGG Orthology (KO) > Brite Hierarchies > Protein families: signaling and cellular processes > Ion channels
- Enzymes > 2. Transferases > 2.7  Transferring phosphorus-containing groups > 2.7.11  Protein-serine/threonine kinases > 2.7.11.1  non-specific serine/threonine protein kinase
- Protein kinases > Serine/threonine kinases: Other > Alpha family [OT]
- Ion channels > Voltage-gated cation channels > Transient receptor potential channel (TRP)

## Genes in model organisms
- Homo sapiens (human): TRPM6
- Mus musculus (house mouse): Trpm6
- Rattus norvegicus (rat): Trpm6
- Danio rerio (zebrafish): trpm6

## Cross-references
- GO: 0005262
- TC: 1.A.4.5.8

## References
- Schlingmann KP et al. Hypomagnesemia with secondary hypocalcemia is caused by mutations in TRPM6, a new member of the TRPM gene family. Nat Genet 31:166-70 (2002) doi:10.1038/ng889
